TNRC18P2 (Homo sapiens): relations recorded in Comparative Toxicogenomics Database

TNRC18P2 is affected by S-(1,2-dichlorovinyl)-L-cysteine [PMID 33725128]; paracetamol [PMID 21420995].